Organism: Rhodopseudomonas palustris (strain ATCC BAA-98 / CGA009)

Member: Acyl carrier protein, gene acpP (RPA3073), UniProt Q6N5A8
  Location: Cytoplasm
  Function: Carrier of the growing fatty acid chain in fatty acid biosynthesis.
  Evidence for the pathway: by sequence model
Member: 3-hydroxydecanoyl-[acyl-carrier-protein] dehydratase, gene fabA (RPA0425), UniProt P61450, EC 4.2.1.59, 5.3.3.14
  a (3R)-hydroxyacyl-[ACP] = a (2E)-enoyl-[ACP] + H2O [RHEA:13097]
  (3R)-hydroxydecanoyl-[ACP] = (2E)-decenoyl-[ACP] + H2O [RHEA:41860]
  (2E)-decenoyl-[ACP] = (3Z)-decenoyl-[ACP] [RHEA:23568]
  Location: Cytoplasm
  Evidence for the pathway: by sequence model

Pathway: fatty acid biosynthesis (lipid metabolism) in Rhodopseudomonas palustris (strain ATCC BAA-98 / CGA009).
